N-hexanoyl-(4R)-hydroxysphinganine + ATP = N-hexanoyl-(4R)-hydroxysphinganine-1-phosphate + ADP + H(+)
Rhea reaction RHEA:47916

Participants:
- N-hexanoyl-(4R)-hydroxysphinganine [N-hexanoylphytosphingosine]: CHEBI:88095; formula C24H49NO4, charge 0; SMILES CCCCCCCCCCCCCC[C@@H](O)[C@@H](O)[C@H](CO)NC(=O)CCCCC
- ATP [ATP(4−)]: CHEBI:30616; formula C10H12N5O13P3, charge -4; SMILES Nc1ncnc2c1ncn2[C@@H]1O[C@H](COP(=O)([O-])OP(=O)([O-])OP(=O)([O-])[O-])[C@@H](O)[C@H]1O
- N-hexanoyl-(4R)-hydroxysphinganine-1-phosphate [N-hexanoylphytosphingosine 1-phosphate(2−)]: CHEBI:88096; formula C24H48NO7P, charge -2; SMILES CCCCCCCCCCCCCC[C@@H](O)[C@@H](O)[C@H](COP(=O)([O-])[O-])NC(=O)CCCCC
- ADP [ADP(3−)]: CHEBI:456216; formula C10H12N5O10P2, charge -3; SMILES Nc1ncnc2c1ncn2[C@@H]1O[C@H](COP(=O)([O-])OP(=O)([O-])[O-])[C@@H](O)[C@H]1O
- H(+) [hydron]: CHEBI:15378; formula H, charge 1; SMILES [H+]
Reaction SMILES (left to right): CCCCCCCCCCCCCC[C@@H](O)[C@@H](O)[C@H](CO)NC(=O)CCCCC.NC1=NC=NC2=C1N=CN2[C@@H]1O[C@H](COP(=O)([O-])OP(=O)([O-])OP(=O)([O-])[O-])[C@@H](O)[C@H]1O>>CCCCCCCCCCCCCC[C@@H](O)[C@@H](O)[C@H](COP(=O)([O-])[O-])NC(=O)CCCCC.NC1=NC=NC2=C1N=CN2[C@@H]1O[C@H](COP(=O)([O-])OP(=O)([O-])[O-])[C@@H](O)[C@H]1O.[H+]
Status: approved, chemically balanced.
Specific form of: an N-acyl-(4R)-4-hydroxysphinganine + ATP = N-acyl-4-hydroxysphinganine-1-phosphate + ADP + H(+) (RHEA:81703)

Enzymes curated in Swiss-Prot (2 proteins, 2 organisms):
- Homo sapiens (Human): CERK, Ceramide kinase (Q8TCT0; physiological direction left-to-right; experimental; PMID:16269826)
- Mus musculus (Mouse): Cerk, Ceramide kinase (Q8K4Q7; physiological direction left-to-right; by similarity)

Literature: PMID:16269826
